RPL38 (ribosomal protein L38)
Signalling relations curated in SPIKE. Organism: Homo sapiens.

- Member of: Ribosomal proteins (family); 60S ribosomal complex (complex)
- Interacts with: TSC22D1 (Y2H) [PMID 17145710]; TRAF6 (Y2H) [PMID 17145710]; TNFRSF1B (Y2H) [PMID 14743216, 17145710]; TFE3 (Y2H) [PMID 17145710, 17353931]; RIPK2 (Y2H) [PMID 17145710, 17353931]; NME2 (Y2H) [PMID 17145710, 17353931]; EPB41 (Y2H) [PMID 17145710]; PHLDA3 (Y2H) [PMID 17145710]; HLA-B (Y2H) [PMID 17145710]